Left side:
- thiamine [thiamine(1+)] (inside): CHEBI:18385; formula C12H17N4OS, charge 1; SMILES Cc1ncc(C[n+]2csc(CCO)c2C)c(N)n1
Right side:
- thiamine [thiamine(1+)] (outside): CHEBI:18385; formula C12H17N4OS, charge 1; SMILES Cc1ncc(C[n+]2csc(CCO)c2C)c(N)n1
Reaction SMILES (left to right): CC1=NC=C(C[N+]2=CSC(CCO)=C2C)C(N)=N1>>CC1=NC=C(C[N+]2=CSC(CCO)=C2C)C(N)=N1
Status: approved, transport across a membrane, chemically balanced.

Enzymes curated in Swiss-Prot (16 proteins, 7 organisms):
- Homo sapiens (Human): SLC22A2, Solute carrier family 22 member 2 (O15244; experimental; PMID:24961373); SLC22A1, Solute carrier family 22 member 1 (O15245; experimental; PMID:24961373, PMID:35469921); SLC35F3, Solute carrier family 35 member F3 (Q8IY50; experimental; PMID:24509276); SLC22A15, Solute carrier family 22 member 15 (Q8IZD6; physiological direction right-to-left; experimental; PMID:33124720); SLCO5A1, Solute carrier organic anion transporter family member 5A1 (Q9H2Y9; experimental; PMID:42231149)
- Mus musculus (Mouse): Slc22a1, Solute carrier family 22 member 1 (O08966; experimental; PMID:24961373, PMID:35469921); Slc22a2, Solute carrier family 22 member 2 (O70577; by similarity); Slc35f3, Solute carrier family 35 member F3 (Q1LZI2; by similarity)
- Bos taurus (Bovine): SLC22A1, Solute carrier family 22 member 1 (A7MBE0; by similarity)
- Oryctolagus cuniculus (Rabbit): SLC22A1, Solute carrier family 22 member 1 (O77504; by similarity); SLC22A2, Solute carrier family 22 member 2 (Q8MJI6; by similarity)
- Pongo abelii (Sumatran orangutan) (Pongo pygmaeus abelii): SLC22A2, Solute carrier family 22 member 2 (Q5R5H7; by similarity)
- Rattus norvegicus (Rat): Slc22a1, Solute carrier family 22 member 1 (Q63089; by similarity); Slc22a2, Solute carrier family 22 member 2 (Q9R0W2; by similarity)
- Sus scrofa (Pig): SLC22A2, Solute carrier family 22 member 2 (O02713; by similarity); SLC22A1, Solute carrier family 22 member 1 (Q863T6; by similarity)

Literature: PMID:33124720

These participants make up RHEA:34919: thiamine(in) = thiamine(out)
Cross-references: Reactome R-HSA-199626.2
